OR4D9 (olfactory receptor, family 4, subfamily D, member 9)
Signalling relations curated in SPIKE. Organism: Homo sapiens.

Member of: Olfactory receptors-F4 (family)